WAY-169916
Homo sapiens, Comparative Toxicogenomics Database, MeSH C499198

WAY-169916 binds to protein:
- ESR1, ESR2 (PMID 20423157)
- AHR (PMID 19903824)

WAY-169916 results in decreased expression of mRNA:
- CYP1A1 (PMID 20423157)

Interactions in context:
- [AHR protein binds to ARNT protein] which affects the susceptibility to WAY-169916 (PMID 19903824)
- WAY-169916 binds to and affects the activity of AHR protein (PMID 20423157)
- WAY-169916 inhibits the reaction [IL1B protein results in increased expression of CRP mRNA] (PMID 19903824)
- WAY-169916 inhibits the reaction [IL1B protein results in increased expression of HP mRNA] (PMID 19903824)
- WAY-169916 inhibits the reaction [IL1B protein results in increased expression of SAA1 mRNA] (PMID 19903824)
